Relations of Homo sapiens MED14 in Comparative Toxicogenomics Database, through Pathway Commons
This database curates links between chemicals and genes. Its gene-to-gene pairs are inferred by rule, often only because both genes are linked to the same chemical, so the cited papers may not show a direct effect.

MED14 has its expression controlled by NOG [PMID 27188386].
MED14 has its state changed by AQP7 [PMID 11972053, 32406909]; AQP9 [PMID 11972053, 19341753, 32406909]; AS3MT [PMID 28537708, 32406909]; CTSL [PMID 23968587, 32406909]; GSTO1 [PMID 16930657, 32406909]; PNP [PMID 12928150, 19248796, 32406909]; SLCO1B1 [PMID 16479312, 32406909].
MED14 is affected by (+)-catechin [PMID 24763279]; 17beta-estradiol [PMID 16705744]; Aflatoxin B2 alpha [PMID 30157460]; Arsenic [PMID 25304211]; Delta(9)-tetrahydrocannabinol [PMID 29691375]; FR900359 [PMID 37730182]; aflatoxin B1 [PMID 27153756]; arsenite(3-) [PMID 32406909]; benzo[a]pyrene [PMID 30157460]; benzo[a]pyrene diol epoxide I [PMID 19150397]; bisphenol A [PMID 31601247]; cadmium atom [PMID 35301059]; carbamazepine [PMID 24752500]; cisplatin [PMID 27594783]; cobalt dichloride [PMID 19320972]; crocidolite asbestos [PMID 17331233]; diclofenac [PMID 24752500]; dicrotophos [PMID 28302478]; dorsomorphin [PMID 27188386]; doxorubicin [PMID 29803840]; entinostat [PMID 26272509, 27188386]; genistein [PMID 16705744]; kojic acid [PMID 16595896]; potassium chromate [PMID 22714537]; temozolomide [PMID 31758290].
MED14 is affected by testosterone [PMID 33359661]; trichostatin A [PMID 24935251]; valproic acid [PMID 23179753, 24935251, 25192806, 26272509, 27188386, 29154799].
MED14 is in a complex with G3BP1.